Type: synthetic organic

Targets:
- A1 receptor [Adora1] (agonist, selective; pKi 8.9; rat; PMID 8441759)
- A1 receptor [ADORA1] (agonist, full agonist; pKi 6.4-8.7; human; PMID 7798201, 9920910, 8300561, 15476669, 9459566)
- A2A receptor [Adora2a] (agonist, selective; pKi 6.7; rat; PMID 8441759)
- A2A receptor [ADORA2A] (agonist, full agonist; pKi 6.0-6.2; human; PMID 15476669, 9459566, 7775460, 9920286, 9179373)
- A2B receptor [Adora2b] (agonist, selective; pKi 4.7; mouse; PMID 8135856)
- A2B receptor [ADORA2B] (agonist, full agonist; pKi 3.8-5.5; human; PMID 16219300, 10496952, 11266650, 11093773, 6253037)
- A3 receptor [Adora3] (agonist, full agonist, selective; pKi 6.6-6.8; rat; PMID 7929142, 8441759)
- A3 receptor [ADORA3] (agonist, full agonist, selective; pKi 7.1-8.1; human; PMID 8234299, 15476669, 9459566, 10779381, 9364471)

Ligand: (R)-PIA